One subsystem of OptFlux repository model iCyn731, a genome-scale metabolic model of an organism that the file does not name: 115 reactions and 74 genes.
The model file names no subsystems; reactions are grouped by the subsystem or pathway that their identifiers have in BiGG, VMH, KEGG or MetaCyc, so a group may be only a fragment of its pathway.

reaction | equation | compartment | EC | gene rule | PMID
ATP Synthase | 3 ADP [cytosol] + 3 Phosphate [cytosol] + 14 H+ [thylakoid Lumen] -> 3 H2O [cytosol] + 11 H+ [cytosol] + 3 ATP [cytosol] | several | 3.6.3.14 | Cyan7425_1492 and Cyan7425_5018 and Cyan7425_1493 and Cyan7425_1491 and Cyan7425_5017 and Cyan7425_1487 and (Cyan7425_1489 or Cyan7425_1490) and Cyan7425_1488 and Cyan7425_1486 | -
ATP synthase (four protons for one ATP) (periplasm) | 3 ADP [cytosol] + 3 Phosphate [cytosol] + 14 H+ [periplasm] -> 3 H2O [cytosol] + 11 H+ [cytosol] + 3 ATP [cytosol] | several | 3.6.3.14 | Cyan7425_1492 and Cyan7425_5018 and Cyan7425_1493 and Cyan7425_1491 and Cyan7425_5017 and Cyan7425_1487 and (Cyan7425_1489 or Cyan7425_1490) and Cyan7425_1488 and Cyan7425_1486 | -
dihydoorotic acid dehydrogenase (plastoquinone9) | Plastoquinone A [thylakoid Lumen] + S-Dihydroorotate [cytosol] -> Plastoquinol-9 [thylakoid Lumen] + Orotate [cytosol] | several | 1.3.98.1 | Cyan7425_4370 or Cyan7425_0825 | -
potassium irreversible transport via proton symporter | H+ [periplasm] + K+ [periplasm] -> H+ [cytosol] + K+ [cytosol] | several | - | Cyan7425_3209 | -
calcium transport via proton antiporter | H+ [periplasm] + Ca2+ [cytosol] -> H+ [cytosol] + Ca2+ [periplasm] | several | 2.A.19.-.- | Cyan7425_3001 | -
calcium (Ca+2) transport via diffusion (extracellular to periplasm) | Ca2+ [extracellular] <-> Ca2+ [periplasm] | several | - | - | -
potassium transport out via proton antiport | H+ [periplasm] + K+ [cytosol] -> H+ [cytosol] + K+ [periplasm] | several | - | Cyan7425_4016 | -
magnesium transport via permease (no H+) | Mg [cytosol] <-> Mg [periplasm] | several | - | Cyan7425_2333 | -
magnesium (Mg+2) transport via diffusion (extracellular to periplasm) | Mg [extracellular] <-> Mg [periplasm] | several | 1.A.35.-.- | - | -
Proton sodium antiport | H+ [periplasm] + Na+ [cytosol] -> H+ [cytosol] + Na+ [periplasm] | several | - | Cyan7425_1868 or Cyan7425_4815 or Cyan7425_3633 or Cyan7425_0888 or Cyan7425_2594 or Cyan7425_1869 | -
Copper transport via ABC system | H2O [cytosol] + ATP [cytosol] + Cu2+ [cytosol] -> H+ [cytosol] + ADP [cytosol] + Phosphate [cytosol] + Cu2+ [periplasm] | several | - | Cyan7425_1994 or Cyan7425_0990 or Cyan7425_2999 | -
copper (Cu+2) transport via diffusion (extracellular to periplasm) | Cu2+ [extracellular] <-> Cu2+ [periplasm] | several | - | - | -
fatty-acid-CoA ligase (decanoate transport via vectoral Co-A coupling) | ATP [cytosol] + CoA [cytosol] + H+ [periplasm] + Decanoate [periplasm] <-> PPi [cytosol] + AMP [cytosol] + Decanoyl-CoA [cytosol] | several | 6.2.1.3 | Cyan7425_1330 or Cyan7425_2876 or Cyan7425_4979 or Cyan7425_0001 or Cyan7425_3066 | -
fatty-acid-CoA ligase (dodecanoate transport via vectoral Co-A coupling) | ATP [cytosol] + CoA [cytosol] + H+ [periplasm] + ddca [periplasm] <-> PPi [cytosol] + AMP [cytosol] + Lauroyl-CoA [cytosol] | several | 6.2.1.3 | Cyan7425_1330 or Cyan7425_2876 or Cyan7425_4979 or Cyan7425_0001 or Cyan7425_3066 | -
fatty-acid-CoA ligase (tetradecanoate transport via vectoral Co-A coupling) | ATP [cytosol] + CoA [cytosol] + H+ [periplasm] + Myristic acid [periplasm] <-> PPi [cytosol] + AMP [cytosol] + Myristoyl-CoA [cytosol] | several | 6.2.1.3 | Cyan7425_1330 or Cyan7425_2876 or Cyan7425_4979 or Cyan7425_0001 or Cyan7425_3066 | -
fatty-acid-CoA ligase (tetradecenoate transport via vectoral Co-A coupling) | ATP [cytosol] + CoA [cytosol] + H+ [periplasm] + tetradecenoate [periplasm] <-> PPi [cytosol] + AMP [cytosol] + Tetradecenoyl-CoA [cytosol] | several | 6.2.1.3 | Cyan7425_1330 or Cyan7425_2876 or Cyan7425_4979 or Cyan7425_0001 or Cyan7425_3066 | -
fatty-acid-CoA ligase (hexadecanoate transport via vectoral Co-A coupling) | ATP [cytosol] + CoA [cytosol] + H+ [periplasm] + Palmitate [periplasm] <-> PPi [cytosol] + AMP [cytosol] + Palmitoyl-CoA [cytosol] | several | 6.2.1.3 | Cyan7425_1330 or Cyan7425_2876 or Cyan7425_4979 or Cyan7425_0001 or Cyan7425_3066 | -
fatty-acid-CoA ligase (hexadecenoate transport via vectoral Co-A coupling) | ATP [cytosol] + CoA [cytosol] + H+ [periplasm] + hexadecenoate [periplasm] <-> PPi [cytosol] + AMP [cytosol] + Hexadecenoyl-CoA [cytosol] | several | 6.2.1.3 | Cyan7425_1330 or Cyan7425_2876 or Cyan7425_4979 or Cyan7425_0001 or Cyan7425_3066 | -
fatty-acid-CoA ligase (octadecanoate transport via vectoral Co-A coupling) | ATP [cytosol] + CoA [cytosol] + H+ [periplasm] + ocdca [periplasm] <-> PPi [cytosol] + AMP [cytosol] + strcoa [cytosol] | several | 6.2.1.3 | Cyan7425_1330 or Cyan7425_2876 or Cyan7425_4979 or Cyan7425_0001 or Cyan7425_3066 | -
fatty-acid-CoA ligase (octadecenoate transport via vectoral Co-A coupling) | ATP [cytosol] + CoA [cytosol] + H+ [periplasm] + octadecenoate [periplasm] <-> PPi [cytosol] + AMP [cytosol] + Octadecenoyl-CoA [cytosol] | several | 6.2.1.3 | Cyan7425_1330 or Cyan7425_2876 or Cyan7425_4979 or Cyan7425_0001 or Cyan7425_3066 | -
fatty-acid-CoA ligase (hexanoate transport via vectoral Co-A coupling) | ATP [cytosol] + CoA [cytosol] + H+ [periplasm] + Hexanoate [periplasm] <-> PPi [cytosol] + AMP [cytosol] + Hexanoyl-CoA [cytosol] | several | 6.2.1.3 | Cyan7425_1330 or Cyan7425_2876 or Cyan7425_4979 or Cyan7425_0001 or Cyan7425_3066 | -
fatty-acid-CoA ligase (octanoate transport via vectoral Co-A coupling) | ATP [cytosol] + CoA [cytosol] + H+ [periplasm] + octanoate [periplasm] <-> PPi [cytosol] + AMP [cytosol] + Octanoyl-CoA [cytosol] | several | 6.2.1.3 | Cyan7425_1330 or Cyan7425_2876 or Cyan7425_4979 or Cyan7425_0001 or Cyan7425_3066 | -
proton-translocating ATPase | H2O [cytosol] + ATP [cytosol] -> ADP [cytosol] + Phosphate [cytosol] + H+ [periplasm] | several | 3.6.3.6 | - | -
Photon transport ext | Photosystem 1 photon [extracellular] <-> Photosystem 1 photon [periplasm] | several | - | - | -
Photon transport pp | Photosystem 1 photon [periplasm] <-> Photosystem 1 photon [cytosol] | several | - | - | -
Photon transport ext | Photosystem 2 photon [extracellular] <-> Photosystem 2 photon [periplasm] | several | - | - | -
Photon transport pp | Photosystem 2 photon [periplasm] <-> Photosystem 2 photon [cytosol] | several | - | - | -
Oxygen transport ltr | O2 [cytosol] <-> O2 [thylakoid Lumen] | several | - | - | -
Water transport ltr | H2O [cytosol] <-> H2O [thylakoid Lumen] | several | - | - | -
CO transport via diffusion (extracellular to periplasm) | CO [extracellular] <-> CO [periplasm] | several | - | - | -
CO transport via diffusion | CO [periplasm] <-> CO [cytosol] | several | - | - | -
D-Glutamate transport via diffusion (extracellular to periplasm) | D-Glutamate [extracellular] <-> D-Glutamate [periplasm] | several | - | - | -
D-glutamate transport in via sodium symport | D-Glutamate [periplasm] + Na+ [periplasm] -> D-Glutamate [cytosol] + Na+ [cytosol] | several | - | Cyan7425_2643 | -
N-acetyl-D-mannosamine transport via diffusion (extracellular to periplasm) | N-Acetyl-D-mannosamine [extracellular] <-> N-Acetyl-D-mannosamine [periplasm] | several | - | - | -
N-acetyl-D-mannosamine proton symport | H+ [periplasm] + N-Acetyl-D-mannosamine [periplasm] -> H+ [cytosol] + N-Acetyl-D-mannosamine [cytosol] | several | - | - | -
L-arginine transport via diffusion (extracellular to periplasm) | L-Arginine [extracellular] <-> L-Arginine [periplasm] | several | - | - | -
Arginine transport via diffusion | L-Arginine [periplasm] -> L-Arginine [cytosol] | several | - | - | -
L-asparagine transport via diffusion (extracellular to periplasm) | L-Asparagine [extracellular] <-> L-Asparagine [periplasm] | several | - | - | -
L-asparagine transport via proton symport | H+ [periplasm] + L-Asparagine [periplasm] -> H+ [cytosol] + L-Asparagine [cytosol] | several | - | - | -
CO2 transport via diffusion (extracellular to periplasm) | CO2 [extracellular] <-> CO2 [periplasm] | several | - | - | -
cobalt (Co+2) transport via diffusion (extracellular to periplasm) | Co2+ [extracellular] <-> Co2+ [periplasm] | several | - | - | -
Cobalt-ABC transport | H2O [cytosol] + ATP [cytosol] + Co2+ [periplasm] -> H+ [cytosol] + ADP [cytosol] + Phosphate [cytosol] + Co2+ [cytosol] | several | - | Cyan7425_3820 and Cyan7425_5234 and Cyan7425_1041 | -
cobalt transport via permease (no H+) | Co2+ [cytosol] <-> Co2+ [periplasm] | several | - | Cyan7425_2333 | -
D-Alanine transport via diffusion (extracellular to periplasm) | D-Alanine [extracellular] <-> D-Alanine [periplasm] | several | - | - | -
D-lactate transport via diffusion (extracellular to periplasm) | D-Lactate [extracellular] <-> D-Lactate [periplasm] | several | - | - | -
ethanol transport via diffusion (extracellular to periplasm) | Ethanol [extracellular] <-> Ethanol [periplasm] | several | - | - | -
ethanol reversible transport | Ethanol [periplasm] <-> Ethanol [cytosol] | several | - | - | -
iron (II) transport via diffusion (extracellular to periplasm) | Fe2+ [extracellular] <-> Fe2+ [periplasm] | several | - | - | -
iron (II) transport via ABC system (periplasm) | H2O [cytosol] + ATP [cytosol] + Fe2+ [periplasm] -> H+ [cytosol] + ADP [cytosol] + Phosphate [cytosol] + Fe2+ [cytosol] | several | - | Cyan7425_2809 | -
iron (III) transport via diffusion (extracellular to periplasm) | fe3 [extracellular] <-> fe3 [periplasm] | several | - | - | -
Fe3+-ABC transport | H2O [cytosol] + ATP [cytosol] + fe3 [periplasm] -> H+ [cytosol] + ADP [cytosol] + Phosphate [cytosol] + fe3 [cytosol] | several | 3.6.3.30, 7.2.2.e | Cyan7425_3510 and Cyan7425_3508 and Cyan7425_3509 | -
formate transport via diffusion (extracellular to periplasm) | Formate [extracellular] <-> Formate [periplasm] | several | - | - | -
formate transport via diffusion | Formate [periplasm] <-> Formate [cytosol] | several | - | - | -
D-galactose transport via diffusion (extracellular to periplasm) | Galactose [extracellular] <-> Galactose [periplasm] | several | - | - | -
L-glutamine transport via diffusion (extracellular to periplasm) | L-Glutamine [extracellular] <-> L-Glutamine [periplasm] | several | - | - | -
L-Glutamine-ABC transport | H2O [cytosol] + ATP [cytosol] + L-Glutamine [periplasm] -> H+ [cytosol] + L-Glutamine [cytosol] + ADP [cytosol] + Phosphate [cytosol] | several | 3.6.3.21, 7.4.2.1 | Cyan7425_3321 | -
L-glutamate transport via diffusion (extracellular to periplasm) | L-Glutamate [extracellular] <-> L-Glutamate [periplasm] | several | - | - | -
GLUt4i | Na+ [periplasm] + L-Glutamate [periplasm] -> L-Glutamate [cytosol] + Na+ [cytosol] | several | - | Cyan7425_2643 | -
glycolate transport via diffusion (extracellular to periplasm) | Glycolate [extracellular] <-> Glycolate [periplasm] | several | - | - | -
Glycine transport via diffusion (extracellular to periplasm) | Glycine [extracellular] <-> Glycine [periplasm] | several | - | - | -
H2O transport via diffusion (extracellular to periplasm) | H2O [extracellular] <-> H2O [periplasm] | several | - | - | -
h2s transport via diffusion (extracellular to periplasm) | H2S [extracellular] <-> H2S [periplasm] | several | - | - | -
hydrogen transport via diffusion (extracellular to periplasm) | H2 [extracellular] <-> H2 [periplasm] | several | - | - | -
hydrogen transport | H2 [cytosol] <-> H2 [periplasm] | several | - | - | -
proton transport via diffusion (extracellular to periplasm) | H+ [extracellular] -> H+ [periplasm] | several | - | - | -
L-isoleucine transport via diffusion (extracellular to periplasm) | L-Isoleucine [extracellular] <-> L-Isoleucine [periplasm] | several | - | - | -
L-Isoleucine-ABC transport | H2O [cytosol] + ATP [cytosol] + L-Isoleucine [periplasm] -> H+ [cytosol] + ADP [cytosol] + Phosphate [cytosol] + L-Isoleucine [cytosol] | several | 3.6.3.22 | Cyan7425_1378 and Cyan7425_4249 and Cyan7425_4170 and Cyan7425_1040 and Cyan7425_1039 | -
potassium transport via diffusion (extracellular to periplasm) | K+ [extracellular] <-> K+ [periplasm] | several | 1.A.1.-.- | - | -
L-leucine transport via diffusion (extracellular to periplasm) | L-Leucine [extracellular] <-> L-Leucine [periplasm] | several | - | - | -
L-leucine transport via ABC system | H2O [cytosol] + ATP [cytosol] + L-Leucine [periplasm] -> H+ [cytosol] + ADP [cytosol] + Phosphate [cytosol] + L-Leucine [cytosol] | several | - | Cyan7425_1378 and Cyan7425_4249 and Cyan7425_4170 and Cyan7425_1040 and Cyan7425_1039 | -
L-lactate transport via diffusion (extracellular to periplasm) | L-Lactate [extracellular] <-> L-Lactate [periplasm] | several | - | - | -
D-methionine transport via diffusion (extracellular to periplasm) | D-Methionine [extracellular] <-> D-Methionine [periplasm] | several | - | - | -
D-methionine transport via ABC system | H2O [cytosol] + ATP [cytosol] + D-Methionine [periplasm] -> H+ [cytosol] + ADP [cytosol] + Phosphate [cytosol] + D-Methionine [cytosol] | several | - | Cyan7425_2015 | -
L-methionine transport via diffusion (extracellular to periplasm) | L-Methionine [extracellular] <-> L-Methionine [periplasm] | several | - | - | -
L-methionine transport via ABC system | H2O [cytosol] + ATP [cytosol] + L-Methionine [periplasm] -> H+ [cytosol] + ADP [cytosol] + Phosphate [cytosol] + L-Methionine [cytosol] | several | - | Cyan7425_2015 | -
Manganese (Mn+2) transport via diffusion (extracellular to periplasm) | Mn2+ [extracellular] <-> Mn2+ [periplasm] | several | - | - | -
manganese transport via ABC system | H2O [cytosol] + ATP [cytosol] + Mn2+ [periplasm] -> H+ [cytosol] + ADP [cytosol] + Phosphate [cytosol] + Mn2+ [cytosol] | several | 3.6.3.35 | (Cyan7425_3260 and Cyan7425_3262 and Cyan7425_3261) or (Cyan7425_0794 and Cyan7425_4926 and Cyan7425_0822) | -
molybdate transport via diffusion (extracellular to periplasm) | Molybdate [extracellular] <-> Molybdate [periplasm] | several | - | - | -
sodium transport via diffusion (extracellular to periplasm) | Na+ [extracellular] <-> Na+ [periplasm] | several | - | - | -
ammonia transport via diffusion (extracellular to periplasm) | NH3 [extracellular] <-> NH3 [periplasm] | several | - | - | -
nickel transport via diffusion (extracellular to periplasm) | Ni2+ [extracellular] <-> Ni2+ [periplasm] | several | - | - | -
nickel transport via ABC system | H2O [cytosol] + ATP [cytosol] + Ni2+ [periplasm] -> H+ [cytosol] + ADP [cytosol] + Phosphate [cytosol] + Ni2+ [cytosol] | several | 3.6.3.24 | Cyan7425_3820 and Cyan7425_5234 and Cyan7425_1041 | -
nitrite transport via diffusion (extracellular to periplasm) | Nitrite [extracellular] <-> Nitrite [periplasm] | several | - | - | -
nitrate transport via diffusion (extracellular to periplasm) | Nitrate [extracellular] <-> Nitrate [periplasm] | several | - | - | -
oxygen transport via diffusion (extracellular to periplasm) | O2 [extracellular] <-> O2 [periplasm] | several | - | - | -
phosphate transport via diffusion (extracellular to periplasm) | Phosphate [extracellular] <-> Phosphate [periplasm] | several | - | - | -
L-proline transport via diffusion (extracellular to periplasm) | L-Proline [extracellular] <-> L-Proline [periplasm] | several | - | - | -
sulfate transport via diffusion (extracellular to periplasm) | Sulfate [extracellular] <-> Sulfate [periplasm] | several | - | - | -
sulfate transport via ABC system (periplasm) | H2O [cytosol] + ATP [cytosol] + Sulfate [periplasm] -> H+ [cytosol] + ADP [cytosol] + Phosphate [cytosol] + Sulfate [cytosol] | several | 3.6.3.25 | Cyan7425_5048 and Cyan7425_2764 and Cyan7425_2763 and Cyan7425_2762 | -
sulfate transport in via proton symport | H+ [periplasm] + Sulfate [periplasm] -> H+ [cytosol] + Sulfate [cytosol] | several | - | Cyan7425_1867 | -
tungstate transport via diffusion (extracellular to periplasm) | tungstate [extracellular] <-> tungstate [periplasm] | several | - | - | -
L-valine transport via diffusion (extracellular to periplasm) | L-Valine [extracellular] <-> L-Valine [periplasm] | several | - | - | -
L-valine transport via ABC system | H2O [cytosol] + ATP [cytosol] + L-Valine [periplasm] -> H+ [cytosol] + ADP [cytosol] + Phosphate [cytosol] + L-Valine [cytosol] | several | - | Cyan7425_1378 and Cyan7425_4249 and Cyan7425_4170 and Cyan7425_1040 and Cyan7425_1039 | -
zinc (Zn+2) transport via diffusion (extracellular to periplasm) | Zn2+ [extracellular] <-> Zn2+ [periplasm] | several | - | - | -
zinc transport in via ABC system | H2O [cytosol] + ATP [cytosol] + Zn2+ [periplasm] -> H+ [cytosol] + ADP [cytosol] + Phosphate [cytosol] + Zn2+ [cytosol] | several | 3.A.1.15.-, 7.2.2.s | Cyan7425_1914 and Cyan7425_1913 and Cyan7425_1915 | -
Glucose transport via diffusion (extracellular to periplasm) | D-Glucose [extracellular] -> D-Glucose [periplasm] | several | - | - | -
Glucose transport via diffusion | D-Glucose [periplasm] -> D-Glucose [cytosol] | several | - | - | -
H2CO3 transport via diffusion (extracellular to periplasm) | H2CO3 [extracellular] -> H2CO3 [periplasm] | several | - | - | -
Bicarbonate transport system via ABC transporter | H2O [cytosol] + ATP [cytosol] + H2CO3 [periplasm] -> H+ [cytosol] + ADP [cytosol] + Phosphate [cytosol] + H2CO3 [cytosol] | several | - | Cyan7425_4923 and Cyan7425_4924 and Cyan7425_4925 and Cyan7425_4922 | -
Diffusion transport | H2CO3 [cytosol] <-> H2CO3 [carboxysome] | several | - | - | -
bicarbonate transport (Na/HCO3 cotransport) | Na+ [periplasm] + H2CO3 [periplasm] -> H2CO3 [cytosol] + Na+ [cytosol] | several | - | Cyan7425_5063 | -
Galactose transport via diffusion (extracellular to periplasm) | Galactose [extracellular] -> Galactose [periplasm] | several | - | - | -
D-Galactose ABC transport | H2O [cytosol] + ATP [cytosol] + Galactose [periplasm] -> H+ [cytosol] + ADP [cytosol] + Phosphate [cytosol] + Galactose [cytosol] | several | - | Cyan7425_3535 | -
SAM transport via diffusion (extracellular to periplasm) | S-Adenosyl-L-methionine [extracellular] -> S-Adenosyl-L-methionine [periplasm] | several | - | - | -
2-Phosphoglycolate transport via diffusion (carboxysome) | 2-Phosphoglycolate [carboxysome] -> 2-Phosphoglycolate [cytosol] | several | - | - | -
3-Phosphoglycerate transport via diffusion (carboxysome) | 3-Phosphoglycerate [carboxysome] <-> 3-Phosphoglycerate [cytosol] | several | - | - | -
H+ transport via diffusion (carboxysome) | H+ [cytosol] <-> H+ [carboxysome] | several | - | - | -
H2O transport via diffusion (carboxysome) | H2O [cytosol] <-> H2O [carboxysome] | several | - | - | -
Diffusion transport | O2 [cytosol] <-> O2 [carboxysome] | several | - | - | -
D-Ribulose 1,5-bisphosphate transport via diffusion (carboxysome) | D-Ribulose 1,5-bisphosphate [cytosol] <-> D-Ribulose 1,5-bisphosphate [carboxysome] | several | - | - | -
nitrogen transport diffusion | N2 [periplasm] <-> N2 [cytosol] | several | - | - | -
Aspartate-H+ symport | H+ [periplasm] + L-Aspartate [periplasm] -> L-Aspartate [cytosol] + H+ [cytosol] | several | - | - | -
H2O transport via diffusion (periplasm) | H2O [periplasm] <-> H2O [cytosol] | several | - | - | -
CO2 transport via diffusion | CO2 [periplasm] <-> CO2 [cytosol] | several | - | - | -
phosphate transport via ABC system (uptake, periplasm) | H2O [cytosol] + ATP [cytosol] + Phosphate [periplasm] -> H+ [cytosol] + ADP [cytosol] + 2 Phosphate [cytosol] | several | 3.6.3.27, 3.A.1.7.-, 7.3.2.1 | (Cyan7425_0664 or Cyan7425_0670 or Cyan7425_1395 or Cyan7425_1402 or Cyan7425_2355 or Cyan7425_2837) and Cyan7425_2356 and Cyan_2357 and Cyan2358 | -

Genes: Cyan7425_1492, Cyan7425_5018, Cyan7425_1493, Cyan7425_1491, Cyan7425_5017, Cyan7425_1487, Cyan7425_1489, Cyan7425_1490, Cyan7425_1488, Cyan7425_1486, Cyan7425_4370, Cyan7425_0825, Cyan7425_2643, Cyan7425_4923, Cyan7425_4924, Cyan7425_4925, Cyan7425_4922, Cyan7425_3209, Cyan7425_1378, Cyan7425_4249, Cyan7425_4170, Cyan7425_1040, Cyan7425_1039, Cyan7425_2015, Cyan7425_3260, Cyan7425_3262, Cyan7425_3261, Cyan7425_0794, Cyan7425_4926, Cyan7425_0822, Cyan7425_3820, Cyan7425_5234, Cyan7425_1041, Cyan7425_3510, Cyan7425_3508, Cyan7425_3509, Cyan7425_3001, Cyan7425_3321, Cyan7425_5048, Cyan7425_2764, Cyan7425_2763, Cyan7425_2762, Cyan7425_5063, Cyan7425_4016, Cyan7425_2333, Cyan7425_3535, Cyan7425_1868, Cyan7425_4815, Cyan7425_3633, Cyan7425_0888, Cyan7425_2594, Cyan7425_1869, Cyan7425_2809, Cyan7425_1914, Cyan7425_1913, Cyan7425_1915, Cyan7425_1994, Cyan7425_0990, Cyan7425_2999, Cyan7425_1867, Cyan7425_1330, Cyan7425_2876, Cyan7425_4979, Cyan7425_0001, Cyan7425_3066, Cyan7425_0664, Cyan7425_0670, Cyan7425_1395, Cyan7425_1402, Cyan7425_2355, Cyan7425_2837, Cyan7425_2356, Cyan_2357, Cyan2358

Subsystem: Transport